Organism: Penicillium thymicola

Member: Monooxygenase penA, gene penA, UniProt A0A1B2CTB0, EC 1.-.-.-
  Cofactors: FAD
  Location: Membrane; Single-pass membrane protein
  Function: Monooxygenase; part of the gene cluster that mediates the biosynthesis of penigequinolones, potent insecticidal alkaloids that contain a highly modified 10-carbon prenyl group (PubMed:25859931). The first stage is catalyzed by the nonribosomal peptide synthetase penN that condenses anthranilic acid and O-methyl-L-tyrosine to produce 4'-methoxycyclopeptin (By similarity). 4'-methoxycyclopeptin is then converted to 4'-methoxydehydrocyclopeptin by the ketoglutarate-dependent dioxygenase penM through dehydrogenation to form a double bond between C-alpha and C-beta of the O-methyltyrosine side chain (By similarity). PenM also converts its first product methoxydehydrocyclopeptin to 4'-methoxycyclopenin (By similarity). The following conversion of 4'methoxycyclopenin into 4'-methoxyviridicatin is catalyzed by the cyclopenase penL (By similarity). 4'-methoxyviridicatin is the precursor of quinolone natural products, and is further converted to quinolinone B (Probable). The prenyltransferase penI then catalyzes the canonical Friedel-Crafts alkylation of quinolinone B with dimethylallyl cation to yield dimethylallyl quinolone, which is subjected to FAD-dependent dehydrogenation by the FAD-linked oxidoreductase penH to yield conjugated aryl diene (PubMed:25859931). The delta(3') double bond then serves as the site of the second alkylation with DMAPP catalyzed by the prenyltransferase penG to yield a carbenium ion intermediate, which can be attacked by H(2)O to yield a styrenyl quinolone containing a C3'-hydroxyprenyl chain, or undergo cyclization to yield yaequinolones J1 and J2 (PubMed:25859931). The conversion of the styrenyl quinolone into the tetrahydrofuran-containing yaequinolone C is performed by the FAD-dependent monooxygenase penE and involves epoxidation of the terminal C7'-C8' olefin, followed by epoxide ring opening initiated by the C3' hydroxyl group (PubMed:25859931). The predicted cysteine hydrolase penJ acts as an epoxide hydrolase that enhances the rate of the 5-exo-tet cyclization step, increasing the yield of yaequinolone C (PubMed:25859931, PubMed:28114276). PenF catalyzes the cationic rearrangement of the epoxide formed by penE (before ring opening to produce yaequinolone C) into yaequinolone D (PubMed:28114276). Finally, the short-chain dehydrogenase/reductase (SDR)-like reductase penD, catalyzes both the dehydration of yaequinolone D and the reduction of the resulting oxonium to yield penigequinolone (PubMed:28114276).
  Evidence for the pathway: curator inference (PMID:25859931)
Member: Cytochrome P450 monooxygenase penB, gene penB, UniProt A0A1B2CTB6, EC 1.-.-.-
  Cofactors: heme
  Function: Cytochrome P450 monooxygenase; part of the gene cluster that mediates the biosynthesis of penigequinolones, potent insecticidal alkaloids that contain a highly modified 10-carbon prenyl group (PubMed:25859931). The first stage is catalyzed by the nonribosomal peptide synthetase penN that condenses anthranilic acid and O-methyl-L-tyrosine to produce 4'-methoxycyclopeptin (By similarity). 4'-methoxycyclopeptin is then converted to 4'-methoxydehydrocyclopeptin by the ketoglutarate-dependent dioxygenase penM through dehydrogenation to form a double bond between C-alpha and C-beta of the O-methyltyrosine side chain (By similarity). PenM also converts its first product methoxydehydrocyclopeptin to 4'-methoxycyclopenin (By similarity). The following conversion of 4'methoxycyclopenin into 4'-methoxyviridicatin is catalyzed by the cyclopenase penL (By similarity). 4'-methoxyviridicatin is the precursor of quinolone natural products, and is further converted to quinolinone B (Probable). The prenyltransferase penI then catalyzes the canonical Friedel-Crafts alkylation of quinolinone B with dimethylallyl cation to yield dimethylallyl quinolone, which is subjected to FAD-dependent dehydrogenation by the FAD-linked oxidoreductase penH to yield conjugated aryl diene (PubMed:25859931). The delta(3') double bond then serves as the site of the second alkylation with DMAPP catalyzed by the prenyltransferase penG to yield a carbenium ion intermediate, which can be attacked by H(2)O to yield a styrenyl quinolone containing a C3'-hydroxyprenyl chain, or undergo cyclization to yield yaequinolones J1 and J2 (PubMed:25859931). The conversion of the styrenyl quinolone into the tetrahydrofuran-containing yaequinolone C is performed by the FAD-dependent monooxygenase penE and involves epoxidation of the terminal C7'-C8' olefin, followed by epoxide ring opening initiated by the C3' hydroxyl group (PubMed:25859931). The predicted cysteine hydrolase penJ acts as an epoxide hydrolase that enhances the rate of the 5-exo-tet cyclization step, increasing the yield of yaequinolone C (PubMed:25859931, PubMed:28114276). PenF catalyzes the cationic rearrangement of the epoxide formed by penE (before ring opening to produce yaequinolone C) into yaequinolone D (PubMed:28114276). Finally, the short-chain dehydrogenase/reductase (SDR)-like reductase penD, catalyzes both the dehydration of yaequinolone D and the reduction of the resulting oxonium to yield penigequinolone (PubMed:28114276).
  Evidence for the pathway: curator inference (PMID:25859931)
Member: O-methyltransferase penC, gene penC, UniProt A0A1B2CTA7, EC 2.1.1.-
  Function: O-methyltransferase; part of the gene cluster that mediates the biosynthesis of penigequinolones, potent insecticidal alkaloids that contain a highly modified 10-carbon prenyl group (PubMed:25859931). The first stage is catalyzed by the nonribosomal peptide synthetase penN that condenses anthranilic acid and O-methyl-L-tyrosine to produce 4'-methoxycyclopeptin (By similarity). 4'-methoxycyclopeptin is then converted to 4'-methoxydehydrocyclopeptin by the ketoglutarate-dependent dioxygenase penM through dehydrogenation to form a double bond between C-alpha and C-beta of the O-methyltyrosine side chain (By similarity). PenM also converts its first product methoxydehydrocyclopeptin to 4'-methoxycyclopenin (By similarity). The following conversion of 4'methoxycyclopenin into 4'-methoxyviridicatin is catalyzed by the cyclopenase penL (By similarity). 4'-methoxyviridicatin is the precursor of quinolone natural products, and is further converted to quinolinone B (Probable). The prenyltransferase penI then catalyzes the canonical Friedel-Crafts alkylation of quinolinone B with dimethylallyl cation to yield dimethylallyl quinolone, which is subjected to FAD-dependent dehydrogenation by the FAD-linked oxidoreductase penH to yield conjugated aryl diene (PubMed:25859931). The delta(3') double bond then serves as the site of the second alkylation with DMAPP catalyzed by the prenyltransferase penG to yield a carbenium ion intermediate, which can be attacked by H(2)O to yield a styrenyl quinolone containing a C3'-hydroxyprenyl chain, or undergo cyclization to yield yaequinolones J1 and J2 (PubMed:25859931). The conversion of the styrenyl quinolone into the tetrahydrofuran-containing yaequinolone C is performed by the FAD-dependent monooxygenase penE and involves epoxidation of the terminal C7'-C8' olefin, followed by epoxide ring opening initiated by the C3' hydroxyl group (PubMed:25859931). The predicted cysteine hydrolase penJ acts as an epoxide hydrolase that enhances the rate of the 5-exo-tet cyclization step, increasing the yield of yaequinolone C (PubMed:25859931, PubMed:28114276). PenF catalyzes the cationic rearrangement of the epoxide formed by penE (before ring opening to produce yaequinolone C) into yaequinolone D (PubMed:28114276). Finally, the short-chain dehydrogenase/reductase (SDR)-like reductase penD, catalyzes both the dehydration of yaequinolone D and the reduction of the resulting oxonium to yield penigequinolone (PubMed:28114276).
  Evidence for the pathway: curator inference (PMID:25859931)
Member: Short chain dehydrogenase penD, gene penD, UniProt A0A1B2CTA9, EC 1.1.1.-
  yaequinolone D + NADPH + H(+) => penigequinolone A + NADP(+) + H2O [RHEA:74499] PMID:28114276
  yaequinolone D + NADPH + H(+) => penigequinolone B + NADP(+) + H2O [RHEA:74503] PMID:28114276
  Function: Short chain dehydrogenase; part of the gene cluster that mediates the biosynthesis of penigequinolones, potent insecticidal alkaloids that contain a highly modified 10-carbon prenyl group (PubMed:25859931, PubMed:28114276). The first stage is catalyzed by the nonribosomal peptide synthetase penN that condenses anthranilic acid and O-methyl-L-tyrosine to produce 4'-methoxycyclopeptin (By similarity). 4'-methoxycyclopeptin is then converted to 4'-methoxydehydrocyclopeptin by the ketoglutarate-dependent dioxygenase penM through dehydrogenation to form a double bond between C-alpha and C-beta of the O-methyltyrosine side chain (By similarity). PenM also converts its first product methoxydehydrocyclopeptin to 4'-methoxycyclopenin (By similarity). The following conversion of 4'methoxycyclopenin into 4'-methoxyviridicatin is catalyzed by the cyclopenase penL (By similarity). 4'-methoxyviridicatin is the precursor of quinolone natural products, and is further converted to quinolinone B (Probable). The prenyltransferase penI then catalyzes the canonical Friedel-Crafts alkylation of quinolinone B with dimethylallyl cation to yield dimethylallyl quinolone, which is subjected to FAD-dependent dehydrogenation by the FAD-linked oxidoreductase penH to yield conjugated aryl diene (PubMed:25859931). The delta(3') double bond then serves as the site of the second alkylation with DMAPP catalyzed by the prenyltransferase penG to yield a carbenium ion intermediate, which can be attacked by H(2)O to yield a styrenyl quinolone containing a C3'-hydroxyprenyl chain, or undergo cyclization to yield yaequinolones J1 and J2 (PubMed:25859931). The conversion of the styrenyl quinolone into the tetrahydrofuran-containing yaequinolone C is performed by the FAD-dependent monooxygenase penE and involves epoxidation of the terminal C7'-C8' olefin, followed by epoxide ring opening initiated by the C3' hydroxyl group (PubMed:25859931). The predicted cysteine hydrolase penJ acts as an epoxide hydrolase that enhances the rate of the 5-exo-tet cyclization step, increasing the yield of yaequinolone C (PubMed:25859931, PubMed:28114276). PenF catalyzes the cationic rearrangement of the epoxide formed by penE (before ring opening to produce yaequinolone C) into yaequinolone D (PubMed:28114276). Finally, the short-chain dehydrogenase/reductase (SDR)-like reductase penD, catalyzes both the dehydration of yaequinolone D and the reduction of the resulting oxonium to yield penigequinolone (PubMed:28114276).
  Evidence for the pathway: experimental (PMID:28114276)
Member: FAD-dependent monooxygenase penE, gene penE, UniProt A0A1B2CTA8, EC 1.-.-.-
  [(1'E)-3'-hydroxy-3',7'-dimethylocta-1',6'-dien-1'-yl]-quinolinone B + NADPH + O2 + H(+) => [(1'E)-5'-(3',3'-dimethyloxiran-2'-yl)-3'-hydroxy-3'-methylpent-1'-en-1'-yl]-quinolinone B + NADP(+) + H2O [RHEA:74011] PMID:25859931
  Cofactors: FAD
  Location: Membrane; Single-pass membrane protein
  Evidence for the pathway: experimental (PMID:25859931, PMID:28114276)
Member: Quinolone epoxide rearrangement protein penF, gene penF, UniProt A0A1B2CTB3, EC 4.2.1.-
  [(1'E)-5'-(3',3'-dimethyloxiran-2'-yl)-3'-hydroxy-3'-methylpent-1'-en-1'-yl]-quinolinone B => yaequinolone D [RHEA:74491] PMID:28114276
  Evidence for the pathway: experimental (PMID:28114276)
Member: Prenyltransferase penG, gene penG, UniProt A0A1B2CTB2, EC 2.5.1.-
  yaequinolone E + dimethylallyl diphosphate + H2O => [(1'E)-3'-hydroxy-3',7'-dimethylocta-1',6'-dien-1'-yl]-quinolinone B + diphosphate [RHEA:74007] PMID:25859931
  Evidence for the pathway: experimental (PMID:25859931)
Member: FAD-linked oxidoreductase penH, gene penH, UniProt A0A1B2CTB4, EC 1.1.99.-
  peniprequinolone + A => yaequinolone E + AH2 [RHEA:74003] PMID:25859931
  Cofactors: FAD
  Function: FAD-linked oxidoreductase; part of the gene cluster that mediates the biosynthesis of penigequinolones, potent insecticidal alkaloids that contain a highly modified 10-carbon prenyl group (PubMed:25859931). The first stage is catalyzed by the nonribosomal peptide synthetase penN that condenses anthranilic acid and O-methyl-L-tyrosine to produce 4'-methoxycyclopeptin (By similarity). 4'-methoxycyclopeptin is then converted to 4'-methoxydehydrocyclopeptin by the ketoglutarate-dependent dioxygenase penM through dehydrogenation to form a double bond between C-alpha and C-beta of the O-methyltyrosine side chain (By similarity). PenM also converts its first product methoxydehydrocyclopeptin to 4'-methoxycyclopenin (By similarity). The following conversion of 4'methoxycyclopenin into 4'-methoxyviridicatin is catalyzed by the cyclopenase penL (By similarity). 4'-methoxyviridicatin is the precursor of quinolone natural products, and is further converted to quinolinone B (Probable). The prenyltransferase penI then catalyzes the canonical Friedel-Crafts alkylation of quinolinone B with dimethylallyl cation to yield dimethylallyl quinolone, which is subjected to FAD-dependent dehydrogenation by the FAD-linked oxidoreductase penH to yield conjugated aryl diene (PubMed:25859931). The delta(3') double bond then serves as the site of the second alkylation with DMAPP catalyzed by the prenyltransferase penG to yield a carbenium ion intermediate, which can be attacked by H(2)O to yield a styrenyl quinolone containing a C3'-hydroxyprenyl chain, or undergo cyclization to yield yaequinolones J1 and J2 (PubMed:25859931). The conversion of the styrenyl quinolone into the tetrahydrofuran-containing yaequinolone C is performed by the FAD-dependent monooxygenase penE and involves epoxidation of the terminal C7'-C8' olefin, followed by epoxide ring opening initiated by the C3' hydroxyl group (PubMed:25859931). The predicted cysteine hydrolase penJ acts as an epoxide hydrolase that enhances the rate of the 5-exo-tet cyclization step, increasing the yield of yaequinolone C (PubMed:25859931, PubMed:28114276). PenF catalyzes the cationic rearrangement of the epoxide formed by penE (before ring opening to produce yaequinolone C) into yaequinolone D (PubMed:28114276). Finally, the short-chain dehydrogenase/reductase (SDR)-like reductase penD, catalyzes both the dehydration of yaequinolone D and the reduction of the resulting oxonium to yield penigequinolone (PubMed:28114276).
  Evidence for the pathway: experimental (PMID:25859931)
Member: Prenyltransferase penI, gene penI, UniProt A0A1B2CTB7, EC 2.5.1.-
  quinolinone B + dimethylallyl diphosphate => peniprequinolone + diphosphate [RHEA:73999] PMID:25859931
  Evidence for the pathway: experimental (PMID:25859931)
Member: Epoxide hydrolase penJ, gene penJ, UniProt A0A1B2CTB8, EC 3.-.-.-
  [(1'E)-5'-(3',3'-dimethyloxiran-2'-yl)-3'-hydroxy-3'-methylpent-1'-en-1'-yl]-quinolinone B => yaequinolone C [RHEA:74495] PMID:25859931
  Function: Epoxide hydrolase; part of the gene cluster that mediates the biosynthesis of penigequinolones, potent insecticidal alkaloids that contain a highly modified 10-carbon prenyl group (PubMed:25859931). The first stage is catalyzed by the nonribosomal peptide synthetase penN that condenses anthranilic acid and O-methyl-L-tyrosine to produce 4'-methoxycyclopeptin (By similarity). 4'-methoxycyclopeptin is then converted to 4'-methoxydehydrocyclopeptin by the ketoglutarate-dependent dioxygenase penM through dehydrogenation to form a double bond between C-alpha and C-beta of the O-methyltyrosine side chain (By similarity). PenM also converts its first product methoxydehydrocyclopeptin to 4'-methoxycyclopenin (By similarity). The following conversion of 4'methoxycyclopenin into 4'-methoxyviridicatin is catalyzed by the cyclopenase penL (By similarity). 4'-methoxyviridicatin is the precursor of quinolone natural products, and is further converted to quinolinone B (Probable). The prenyltransferase penI then catalyzes the canonical Friedel-Crafts alkylation of quinolinone B with dimethylallyl cation to yield dimethylallyl quinolone, which is subjected to FAD-dependent dehydrogenation by the FAD-linked oxidoreductase penH to yield conjugated aryl diene (PubMed:25859931). The delta(3') double bond then serves as the site of the second alkylation with DMAPP catalyzed by the prenyltransferase penG to yield a carbenium ion intermediate, which can be attacked by H(2)O to yield a styrenyl quinolone containing a C3'-hydroxyprenyl chain, or undergo cyclization to yield yaequinolones J1 and J2 (PubMed:25859931). The conversion of the styrenyl quinolone into the tetrahydrofuran-containing yaequinolone C is performed by the FAD-dependent monooxygenase penE and involves epoxidation of the terminal C7'-C8' olefin, followed by epoxide ring opening initiated by the C3' hydroxyl group (PubMed:25859931). The predicted cysteine hydrolase penJ acts as an epoxide hydrolase that enhances the rate of the 5-exo-tet cyclization step, increasing the yield of yaequinolone C (PubMed:25859931, PubMed:28114276). PenF catalyzes the cationic rearrangement of the epoxide formed by penE (before ring opening to produce yaequinolone C) into yaequinolone D (PubMed:28114276). Finally, the short-chain dehydrogenase/reductase (SDR)-like reductase penD, catalyzes both the dehydration of yaequinolone D and the reduction of the resulting oxonium to yield penigequinolone (PubMed:28114276).
  Evidence for the pathway: experimental (PMID:25859931)
Member: O-methyltransferase penK, gene penK, UniProt A0A1B2CTC1, EC 2.1.1.-
  Function: O-methyltransferase; part of the gene cluster that mediates the biosynthesis of penigequinolones, potent insecticidal alkaloids that contain a highly modified 10-carbon prenyl group (PubMed:25859931). The first stage is catalyzed by the nonribosomal peptide synthetase penN that condenses anthranilic acid and O-methyl-L-tyrosine to produce 4'-methoxycyclopeptin (By similarity). 4'-methoxycyclopeptin is then converted to 4'-methoxydehydrocyclopeptin by the ketoglutarate-dependent dioxygenase penM through dehydrogenation to form a double bond between C-alpha and C-beta of the O-methyltyrosine side chain (By similarity). PenM also converts its first product methoxydehydrocyclopeptin to 4'-methoxycyclopenin (By similarity). The following conversion of 4'methoxycyclopenin into 4'-methoxyviridicatin is catalyzed by the cyclopenase penL (By similarity). 4'-methoxyviridicatin is the precursor of quinolone natural products, and is further converted to quinolinone B (Probable). The prenyltransferase penI then catalyzes the canonical Friedel-Crafts alkylation of quinolinone B with dimethylallyl cation to yield dimethylallyl quinolone, which is subjected to FAD-dependent dehydrogenation by the FAD-linked oxidoreductase penH to yield conjugated aryl diene (PubMed:25859931). The delta(3') double bond then serves as the site of the second alkylation with DMAPP catalyzed by the prenyltransferase penG to yield a carbenium ion intermediate, which can be attacked by H(2)O to yield a styrenyl quinolone containing a C3'-hydroxyprenyl chain, or undergo cyclization to yield yaequinolones J1 and J2 (PubMed:25859931). The conversion of the styrenyl quinolone into the tetrahydrofuran-containing yaequinolone C is performed by the FAD-dependent monooxygenase penE and involves epoxidation of the terminal C7'-C8' olefin, followed by epoxide ring opening initiated by the C3' hydroxyl group (PubMed:25859931). The predicted cysteine hydrolase penJ acts as an epoxide hydrolase that enhances the rate of the 5-exo-tet cyclization step, increasing the yield of yaequinolone C (PubMed:25859931, PubMed:28114276). PenF catalyzes the cationic rearrangement of the epoxide formed by penE (before ring opening to produce yaequinolone C) into yaequinolone D (PubMed:28114276). Finally, the short-chain dehydrogenase/reductase (SDR)-like reductase penD, catalyzes both the dehydration of yaequinolone D and the reduction of the resulting oxonium to yield penigequinolone (PubMed:28114276).
  Evidence for the pathway: curator inference (PMID:25859931)
Member: Cyclopenase penL, gene penL, UniProt A0A1B2CTB9, EC 4.1.99.-
  (-)-cyclopenine => viridicatin + methyl isocyanate + H(+) [RHEA:73415]
  (-)-4'-methoxycyclopenine => 4'-methoxyviridicatin + methyl isocyanate + H(+) [RHEA:74463]
  Cofactors: Cu(2+)
  Evidence for the pathway: curator inference (PMID:25859931)
Member: Iron/alpha-ketoglutarate-dependent dioxygenase penM, gene penM, UniProt A0A1B2CTC6, EC 1.14.11.-
  (-)-cyclopeptine + 2-oxoglutarate + O2 => (Z)-dehydrocyclopeptine + succinate + CO2 + H2O [RHEA:74479]
  (Z)-dehydrocyclopeptine + 2-oxoglutarate + O2 => (-)-cyclopenine + succinate + CO2 [RHEA:74483]
  (-)-4'-methoxycyclopeptine + 2-oxoglutarate + O2 => (Z)-4'-methoxydehydrocyclopeptine + succinate + CO2 + H2O [RHEA:74471]
  (Z)-4'-methoxydehydrocyclopeptine + 2-oxoglutarate + O2 => (-)-4'-methoxycyclopenine + succinate + CO2 [RHEA:74475]
  Cofactors: Fe cation
  Function: Iron/alpha-ketoglutarate-dependent dioxygenase; part of the gene cluster that mediates the biosynthesis of penigequinolones, potent insecticidal alkaloids that contain a highly modified 10-carbon prenyl group (PubMed:25859931). The first stage is catalyzed by the nonribosomal peptide synthetase penN that condenses anthranilic acid and O-methyl-L-tyrosine to produce 4'-methoxycyclopeptin (By similarity). 4'-methoxycyclopeptin is then converted to 4'-methoxydehydrocyclopeptin by the ketoglutarate-dependent dioxygenase penM through dehydrogenation to form a double bond between C-alpha and C-beta of the O-methyltyrosine side chain (By similarity). PenM also converts its first product methoxydehydrocyclopeptin to 4'-methoxycyclopenin (By similarity). The following conversion of 4'methoxycyclopenin into 4'-methoxyviridicatin is catalyzed by the cyclopenase penL (By similarity). 4'-methoxyviridicatin is the precursor of quinolone natural products, and is further converted to quinolinone B (Probable). The prenyltransferase penI then catalyzes the canonical Friedel-Crafts alkylation of quinolinone B with dimethylallyl cation to yield dimethylallyl quinolone, which is subjected to FAD-dependent dehydrogenation by the FAD-linked oxidoreductase penH to yield conjugated aryl diene (PubMed:25859931). The delta(3') double bond then serves as the site of the second alkylation with DMAPP catalyzed by the prenyltransferase penG to yield a carbenium ion intermediate, which can be attacked by H(2)O to yield a styrenyl quinolone containing a C3'-hydroxyprenyl chain, or undergo cyclization to yield yaequinolones J1 and J2 (PubMed:25859931). The conversion of the styrenyl quinolone into the tetrahydrofuran-containing yaequinolone C is performed by the FAD-dependent monooxygenase penE and involves epoxidation of the terminal C7'-C8' olefin, followed by epoxide ring opening initiated by the C3' hydroxyl group (PubMed:25859931). The predicted cysteine hydrolase penJ acts as an epoxide hydrolase that enhances the rate of the 5-exo-tet cyclization step, increasing the yield of yaequinolone C (PubMed:25859931, PubMed:28114276). PenF catalyzes the cationic rearrangement of the epoxide formed by penE (before ring opening to produce yaequinolone C) into yaequinolone D (PubMed:28114276). Finally, the short-chain dehydrogenase/reductase (SDR)-like reductase penD, catalyzes both the dehydration of yaequinolone D and the reduction of the resulting oxonium to yield penigequinolone (PubMed:28114276).
  Evidence for the pathway: curator inference (PMID:25859931)
Member: Nonribosomal peptide synthetase penN, gene penN, UniProt A0A1B2CTC5, EC 6.3.2.-, 6.3.2.40
  O-methyl-L-tyrosine + anthranilate + S-adenosyl-L-methionine + 2 ATP => (-)-4'-methoxycyclopeptine + 2 AMP + S-adenosyl-L-homocysteine + 2 diphosphate + 2 H(+) [RHEA:74487]
  anthranilate + L-phenylalanine + S-adenosyl-L-methionine + 2 ATP => cyclopeptine + 2 AMP + S-adenosyl-L-homocysteine + 2 diphosphate + 2 H(+) [RHEA:35091]
  Function: Nonribosomal peptide synthetase; part of the gene cluster that mediates the biosynthesis of penigequinolones, potent insecticidal alkaloids that contain a highly modified 10-carbon prenyl group (PubMed:25859931). The first stage is catalyzed by the nonribosomal peptide synthetase penN that condenses anthranilic acid and O-methyl-L-tyrosine to produce 4'-methoxycyclopeptin (By similarity). 4'-methoxycyclopeptin is then converted to 4'-methoxydehydrocyclopeptin by the ketoglutarate-dependent dioxygenase penM through dehydrogenation to form a double bond between C-alpha and C-beta of the O-methyltyrosine side chain (By similarity). PenM also converts its first product methoxydehydrocyclopeptin to 4'-methoxycyclopenin (By similarity). The following conversion of 4'methoxycyclopenin into 4'-methoxyviridicatin is catalyzed by the cyclopenase penL (By similarity). 4'-methoxyviridicatin is the precursor of quinolone natural products, and is further converted to quinolinone B (Probable). The prenyltransferase penI then catalyzes the canonical Friedel-Crafts alkylation of quinolinone B with dimethylallyl cation to yield dimethylallyl quinolone, which is subjected to FAD-dependent dehydrogenation by the FAD-linked oxidoreductase penH to yield conjugated aryl diene (PubMed:25859931). The delta(3') double bond then serves as the site of the second alkylation with DMAPP catalyzed by the prenyltransferase penG to yield a carbenium ion intermediate, which can be attacked by H(2)O to yield a styrenyl quinolone containing a C3'-hydroxyprenyl chain, or undergo cyclization to yield yaequinolones J1 and J2 (PubMed:25859931). The conversion of the styrenyl quinolone into the tetrahydrofuran-containing yaequinolone C is performed by the FAD-dependent monooxygenase penE and involves epoxidation of the terminal C7'-C8' olefin, followed by epoxide ring opening initiated by the C3' hydroxyl group (PubMed:25859931). The predicted cysteine hydrolase penJ acts as an epoxide hydrolase that enhances the rate of the 5-exo-tet cyclization step, increasing the yield of yaequinolone C (PubMed:25859931, PubMed:28114276). PenF catalyzes the cationic rearrangement of the epoxide formed by penE (before ring opening to produce yaequinolone C) into yaequinolone D (PubMed:28114276). Finally, the short-chain dehydrogenase/reductase (SDR)-like reductase penD, catalyzes both the dehydration of yaequinolone D and the reduction of the resulting oxonium to yield penigequinolone (PubMed:28114276).
  Evidence for the pathway: experimental (PMID:25859931)

Pathway: Mycotoxin biosynthesis in Penicillium thymicola.
